# FBXO5
Type: protein
Organism: Homo sapiens
Identifier: Q9UKT4
Protein name: F-box only protein 5

Curated causal relations that act on it:
SRC (Proto-oncogene tyrosine-protein kinase Src) up-regulates FBXO5 by phosphorylation at Tyr142 (ALETSRLyEDSGYSS).
  Evidence (PMID 20717963; Homo sapiens): We found that emi1 stability was regulated by phosphorylation and mutation of tyrosine 142 reduced the stability. Our data suggested bcr-abl-induced emi1 phosphorylation might be mediated by src kinase.

CDK1 (Cyclin-dependent kinase 1) destabilizes FBXO5 by phosphorylation.
  Evidence (PMID 12791267; Homo sapiens): We find that both Emi1 phosphorylation by cyclin and Cdc2 and phosphorylation on a consensus site (DSGxxS) direct recruitment of betaTrCP and subsequent Emi1 ubiquitination and destruction.

PLK1 (Serine/threonine-protein kinase PLK1) down-regulates FBXO5 by phosphorylation.
  Evidence (PMID 16439210; Homo sapiens): We propose that the balance of evi5 and polo-like kinase activities determines the timely accumulation of emi1 and cyclin, ensuring mitotic fidelity.
  Evidence (PMID 15469984; Homo sapiens): Plk1 regulates activation of the anaphase promoting complex by phosphorylating and triggering scfbetatrcp-dependent destruction of the apc inhibitor emi1.